CG34384, CG34384 gene product from transcript CG34384-RC (Drosophila melanogaster)
============================================================

Lipid-related gene in the LIPID MAPS Proteome Database (LMP008886). Gene ID 5740362. UniProt A8JQ65, E2QD61.

Synonyms: ['CG14462', 'CG2667', 'CG31187', 'CG9851', 'dgkd', 'DGKd', 'Dmel\CG34384']
Map Location: 84E1-84E3
Catalytic Activity: ATP + 1,2-diacyl-sn-glycerol = ADP + 1,2- diacyl-sn-glycerol 3-phosphate.
Function: Phosphorylates diacylglycerol (DAG) to generate phosphatidic acid (PA). {ECO:0000250 UniProtKB:Q86XP1}.
Similarity: Belongs to the eukaryotic diacylglycerol kinase family. {ECO:0000255}.
Similarity: Contains 1 DAGKc domain. {ECO:0000255 PROSITE- ProRule:PRU00783}.
Similarity: Contains 1 PH domain. {ECO:0000255 PROSITE- ProRule:PRU00145}.
Similarity: Contains 1 SAM (sterile alpha motif) domain. {ECO:0000255 PROSITE-ProRule:PRU00184}.
Similarity: Contains 2 phorbol-ester/DAG-type zinc fingers. {ECO:0000255 PROSITE-ProRule:PRU00226}.
Subcellular Location: Cytoplasm {ECO:0000250 UniProtKB:Q86XP1}.
KEGG pathways: Glycerolipid metabolism; Glycerophospholipid metabolism; Metabolic pathways; Phosphatidylinositol signaling system
Reactome pathways: Effects of PIP2 hydrolysis; G alpha (q) signalling events; Gastrin-CREB signalling pathway via PKC and MAPK; GPCR downstream signaling; Hemostasis; Platelet activation, signaling and aggregation; Signaling by GPCR; Signal Transduction
GO function: ATP binding (IEA); diacylglycerol kinase activity (ISS); metal ion binding (IEA); NAD+ kinase activity (IEA)
GO process: intracellular signal transduction (IEA); phosphorylation (NAS); protein kinase C-activating G-protein coupled receptor signaling pathway (ISS); protein oligomerization (ISS)
GO component: cytoplasm (ISS); endosome (ISS)
Domains: ATP-NAD kinase-like domain; Diacylglycerol kinase, accessory domain; Diacylglycerol kinase, catalytic domain; Pleckstrin homology domain; Pleckstrin homology-like domain; Protein kinase C-like, phorbol ester/diacylglycerol-binding domain; Sterile alpha motif domain; Sterile alpha motif, type 1; Sterile alpha motif/pointed domain